RHEA:73891: spermidine + L-glutamate + ATP = gamma-L-glutamylspermidine + ADP + phosphate + H(+)

Left side:
- spermidine [spermidine(3+)]: CHEBI:57834; formula C7H22N3, charge 3; SMILES [NH3+]CCCC[NH2+]CCC[NH3+]
- L-glutamate [L-glutamate(1−)]: CHEBI:29985; formula C5H8NO4, charge -1; SMILES [NH3+][C@@H](CCC(=O)[O-])C(=O)[O-]
- ATP [ATP(4−)]: CHEBI:30616; formula C10H12N5O13P3, charge -4; SMILES Nc1ncnc2c1ncn2[C@@H]1O[C@H](COP(=O)([O-])OP(=O)([O-])OP(=O)([O-])[O-])[C@@H](O)[C@H]1O
Right side:
- gamma-L-glutamylspermidine [γ-L-glutamylspermidine(2+)]: CHEBI:193051; formula C12H28N4O3, charge 2; SMILES [NH3+]CCC[NH2+]CCCCNC(=O)CC[C@H]([NH3+])C(=O)[O-]
- ADP [ADP(3−)]: CHEBI:456216; formula C10H12N5O10P2, charge -3; SMILES Nc1ncnc2c1ncn2[C@@H]1O[C@H](COP(=O)([O-])OP(=O)([O-])[O-])[C@@H](O)[C@H]1O
- phosphate [hydrogenphosphate]: CHEBI:43474; formula HO4P, charge -2; SMILES O=P([O-])([O-])O
- H(+) [hydron]: CHEBI:15378; formula H, charge 1; SMILES [H+]
Reaction SMILES (left to right): [NH3+]CCCC[NH2+]CCC[NH3+].[NH3+][C@@H](CCC(=O)[O-])C(=O)[O-].NC1=NC=NC2=C1N=CN2[C@@H]1O[C@H](COP(=O)([O-])OP(=O)([O-])OP(=O)([O-])[O-])[C@@H](O)[C@H]1O>>[NH3+]CCC[NH2+]CCCCNC(=O)CC[C@H]([NH3+])C(=O)[O-].NC1=NC=NC2=C1N=CN2[C@@H]1O[C@H](COP(=O)([O-])OP(=O)([O-])[O-])[C@@H](O)[C@H]1O.O=P([O-])([O-])O.[H+]
Status: approved, chemically balanced.

Enzymes curated in Swiss-Prot (2 proteins, 1 organisms):
- Streptomyces coelicolor (strain ATCC BAA-471 / A3(2) / M145): glnA3, Gamma-glutamylpolyamine synthetase GlnA3 (Q9KZC7; physiological direction left-to-right; experimental; PMID:35409114); glnA2, Gamma-glutamylpolyamine synthetase GlnA2 (Q9RDS6; physiological direction left-to-right; experimental; PMID:35409114)

Literature: PMID:35409114
